MNXR169141: reaction in the MetaNetX namespace

Reaction: N(omega)-methyl-L-arginyl-[protein] + S-adenosyl-L-methionine = N(omega),N(omega)-dimethyl-L-arginyl-[protein] + S-adenosyl-L-homocysteine
Not balanced or not checked.
Compounds:
- N(omega)-methyl-L-arginyl-[protein] (MNXM1090407; rheaG:11990)
- S-adenosyl-L-methionine (MNXM1363767; chebi:59789), C15H23N6O5S, charge 1, SMILES C[S+](CC[C@H]([NH3+])C(=O)[O-])C[C@H]1O[C@@H](N2C=NC3=C2N=CN=C3N)[C@H](O)[C@@H]1O
- N(omega),N(omega)-dimethyl-L-arginyl-[protein] (MNXM1090408; rheaG:11991)
- S-adenosyl-L-homocysteine (MNXM1102167; chebi:57856), C14H20N6O5S, charge 0, SMILES NC1=NC=NC2=C1N=CN2[C@@H]1O[C@H](CSCC[C@H]([NH3+])C(=O)[O-])[C@@H](O)[C@H]1O

The same reaction in each source database:
- Rhea 48104: N(omega)-methyl-L-arginyl-[protein] + S-adenosyl-L-methionine = N(omega),N(omega)-dimethyl-L-arginyl-[protein] + S-adenosyl-L-homocysteine + H(+)
